GJB7
Organism: Homo sapiens
Protein name: Gap junction beta-7 protein

Ligands in cell-cell communication lists:
- Calcium: listed by MEBOCOST; metabolite channel
- Octanol: listed by MetaLinksDB; metabolite inhibition